RAG2 (Homo sapiens): relations recorded in Comparative Toxicogenomics Database

RAG2 is affected by 4,4'-sulfonyldiphenol [PMID 30616060]; AS1842856 [PMID 36326898]; aflatoxin B1 [PMID 27153756]; perfluorohexanesulfonic acid [PMID 36326898]; perfluorononanoic acid [PMID 36326898]; perfluorooctane-1-sulfonic acid [PMID 36326898]; perfluorooctanoic acid [PMID 36326898].